GOLGA2: pathway-derived functional interactions
Reactome functional interaction network. Organism: Homo sapiens.

GOLGA2 is acted on by [activation, catalysis] CCNB1, CDK1.
GOLGA2 is acted on by [catalysis] CCNB2, CDK5, CDK5R1, CSNK1D.
GOLGA2 is functionally linked, without direction, to [same complex, same reaction] TRAPPC2B.
GOLGA2 is functionally linked, without direction, to [same complex, shared input] ANK1, ANK2, ANK3, ARCN1, AREG, BET1, BET1L, CD55, CD59, CNIH1, CNIH2, CNIH3, COG1, COG2, COG3, COG4, COG5, COG6, COG7, COG8, COL7A1, COPA, COPB1, COPB2, COPE, COPG1, COPG2, COPZ1, COPZ2, CTSC, CTSZ, F5, F8, FOLR1, GOLGB1, GOSR1, GOSR2, GRIA1, INS, KDELR1, LMAN1, MCFD2, PLK1, RAB1A, RAB1B, SEC13, SEC22B, SEC23A, SEC23IP, SEC24A, SEC24B, SEC24C, SEC24D, SEC31A, SERPINA1, SPTA1, SPTAN1, SPTB, SPTBN1, SPTBN2, SPTBN4, SPTBN5, STX5, TGFA, TMED10, TMED2, TMED3, TMED7, TMED9, TMEM115, TRAPPC1, TRAPPC10, TRAPPC2L, TRAPPC3, TRAPPC4, TRAPPC5, TRAPPC6A, TRAPPC6B, TRAPPC9, USO1, YKT6.
GOLGA2 is functionally linked, without direction, to [same complex] GORASP1.
GOLGA2 is functionally linked, without direction, to [same reaction] BLZF1, GORASP2, RAB2A.
GOLGA2 is functionally linked, without direction, to [shared input] ACTR10, ACTR1A, CAPZA1, CAPZA2, CAPZA3, CAPZB, DCTN1, DCTN2, DCTN3, DCTN4, DCTN5, DCTN6, DYNC1H1, DYNC1I1, DYNC1I2, DYNC1LI1, DYNC1LI2, DYNLL1, DYNLL2, SCFD1.